B3‐adrenoceptor inhibitory signalling to hypertrophic pathways
Beta 3 adrenoreceptors protect from hypertrophic remodelling through AMP‐activated protein kinase and autophagy. Emilie Dubois‐Deruy, et al. ESC Heart Fail. 2020 Jun;7(3):920-932. PMC7261558, F7

Schematic representation of β3‐adrenoceptor inhibitory signalling to hypertrophic pathways. β3‐AR colocalizes with several effectors in caveolar membranes of cardiac myocytes; (right) previously identified coupling to nitric oxide synthase (NOS) activates NO/sGC/cGMP/cGK‐I pathway known to attenuate stress‐induced hypertrophy (for review, see Farah et al.,); (left) the presently identified interaction with AMPK recruits this pathway to inhibit protein synthesis and hypertrophy under stress as well as the upstream pro‐hypertrophic mTOR complex; inhibition of mTOR would also relieve its negative effect on autophagy, thereby increasing autophagic flux, although the latter may also be independently activated by β3‐AR coupling to alternative effectors.
